Organism: Pyricularia oryzae (strain 70-15 / ATCC MYA-4617 / FGSC 8958) (Rice blast fungus) (Magnaporthe oryzae)

Member: Tetrahydroxynaphthalene reductase, gene MGG_02252, UniProt Q12634, EC 1.1.1.252
  scytalone + NADP(+) = naphthalene-1,3,6,8-tetrol + NADPH + H(+) [RHEA:21908]
Member: Scytalone dehydratase, gene SDH1, UniProt P56221, EC 4.2.1.94
  scytalone = 1,3,8-trihydroxynaphthalene + H2O [RHEA:24396] PMID:10320327, PMID:10386945, PMID:10386946, PMID:10636235, PMID:10694394, PMID:10913266, PMID:11790103, PMID:12413868, PMID:15056895, PMID:9466791, PMID:9466792, PMID:9539706, PMID:9571787
  Regulation: (N-phenoxypropyl)-carboxamides such as carpropamid and derivatives of norephedrine act as inhibitors of scytalone dehydratase activity.
  Location: Endosome
  Function: Scytalone dehydratase; part of the gene cluster that mediates the biosynthesis of dihydroxynaphthalene melanin, a bluish-green pigment and a structural component of the conidial wall (PubMed:9571787). Within the pathway, catalyzes the dehydration of scytalone as well as of vermelone (PubMed:10320327, PubMed:10386945, PubMed:10386946, PubMed:10636235, PubMed:10694394, PubMed:10913266, PubMed:11790103, PubMed:12413868, PubMed:15056895, PubMed:9466791, PubMed:9466792, PubMed:9539706, PubMed:9571787). Is also able to dehydrate the alternate substrate 2,3-dihydro-2,5-dihydroxy-4H-benzopyran-4-one (DDBO) to 5-hydroxy-4H-1-benzopyran-4-one (HBO) (PubMed:10320327, PubMed:10386945, PubMed:11790103, PubMed:9466791, PubMed:9466792).
  Evidence for the pathway: experimental (PMID:9571787)

Pathway: melanin biosynthesis (pigment biosynthesis) in Pyricularia oryzae (strain 70-15 / ATCC MYA-4617 / FGSC 8958) (Rice blast fungus) (Magnaporthe oryzae).
